SENP3 (SUMO specific peptidase 3)
Homo sapiens, PhosphoSitePlus regulatory sites

Protein type: DESUMOYLASE; EC 3.4.22.68; Nucleolus; Protease; Sumo-specific protease
UniProt: Q9H4L4

Modified sites with a known effect (7):
- S25 phosphorylation: PGIPPAYsSPRRERL | function: molecular association, regulation; intracellular localization | protein binding: NPM1 (induced) | note: ribosome biogenesis-28S rRNA maturation | PMID 25288641
- S26 phosphorylation: GIPPAYSsPRRERLR | function: molecular association, regulation; intracellular localization | protein binding: NPM1 (induced) | note: ribosome biogenesis-28S rRNA maturation | PMID 25288641
- S139 phosphorylation: AFRMLLYsKSTSLTF | function: molecular association, regulation; intracellular localization | protein binding: NPM1 (induced) | note: ribosome biogenesis-28S rRNA maturation | PMID 25288641
- S141 phosphorylation: RMLLYSKsTSLTFHW | function: molecular association, regulation; intracellular localization | protein binding: NPM1 (induced) | note: ribosome biogenesis-28S rRNA maturation | PMID 25288641
- T142 phosphorylation: MLLYSKStSLTFHWK | function: molecular association, regulation; intracellular localization | protein binding: NPM1 (induced) | note: ribosome biogenesis-28S rRNA maturation | PMID 25288641
- S143 phosphorylation: LLYSKSTsLTFHWKL | function: molecular association, regulation; intracellular localization | protein binding: NPM1 (induced) | note: ribosome biogenesis-28S rRNA maturation | PMID 25288641
- T145 phosphorylation: YSKSTSLtFHWKLWG | function: molecular association, regulation; intracellular localization | protein binding: NPM1 (induced) | note: ribosome biogenesis-28S rRNA maturation | PMID 25288641
